MNXR142974: Galactomannan(n=6 repeat units mannose, beta-1,4 man) exchange

Reaction: Galactomannan(n=6 repeat units mannose, alpha-1,4 man) (MNXM146568) [side 1] = Galactomannan(n=6 repeat units mannose, alpha-1,4 man) (MNXM146568) [side 2]
Mass and charge balanced. Transport between compartments.
Compounds:
- Galactomannan(n=6 repeat units mannose, alpha-1,4 man) (MNXM146568; biggM:galman6)

The same reaction in each source database:
- BiGG EX_galman6_e (Galactomannan(n=6 repeat units mannose, beta-1,4 man) exchange): Galactomannan(n=6 repeat units mannose, alpha-1,4 man) [model boundary] = Galactomannan(n=6 repeat units mannose, alpha-1,4 man) [extracellular]
